A human signalling or metabolic network element (an asterisk marks a variant)

Definition
Glutamate -> GRM5 -> GNAQ -> PLCB -> IP3 -> (ITPR+HTT*) -> Ca2+ -- MCU -> Ca2+(mito) -- MPTP -> CYCS == APAF1 -> CASP9 -> (CASP3,CASP7)

Steps
1. Glutamate (L-Glutamate) activates GRM5.
2. GRM5 activates GNAQ.
3. GNAQ activates PLCB (PLCB1, PLCB2, PLCB3, PLCB4).
4. PLCB leads to IP3 (D-myo-Inositol 1, 4, 5-trisphosphate).
5. IP3 activates (ITPR+HTT*) ((ITPR1, ITPR2, ITPR3)+HTT*).
6. (ITPR+HTT*) leads to Ca2+ (Calcium cation).
7. Ca2+ is converted or moved to Ca2+(mito) (Calcium cation) by MCU.
8. Ca2+(mito) binds MPTP (VDAC1, VDAC2, VDAC3, SLC25A4, SLC25A5, SLC25A6, SLC25A31).
9. MPTP leads to CYCS.
10. CYCS forms a complex with APAF1.
11. APAF1 activates CASP9.
12. CASP9 activates (CASP3,CASP7).

Variants
- 3064v1 (HTT*)  HTT mutation

Metabolites
- L-Glutamate (C00025)
- D-myo-Inositol 1,4,5-trisphosphate (C01245)
- Calcium cation (C00076)
- Calcium cation (C00076)

Genes
- GRM5; glutamate metabotropic receptor 5 (GeneID 2915)
- GNAQ; G protein subunit alpha q (GeneID 2776)
- PLCB1; phospholipase C beta 1 (GeneID 23236)
- PLCB2; phospholipase C beta 2 (GeneID 5330)
- PLCB3; phospholipase C beta 3 (GeneID 5331)
- PLCB4; phospholipase C beta 4 (GeneID 5332)
- ITPR1; inositol 1,4,5-trisphosphate receptor type 1 (GeneID 3708)
- ITPR2; inositol 1,4,5-trisphosphate receptor type 2 (GeneID 3709)
- ITPR3; inositol 1,4,5-trisphosphate receptor type 3 (GeneID 3710)
- HTT; huntingtin (GeneID 3064)
- MCU; mitochondrial calcium uniporter (GeneID 90550)
- VDAC1; voltage dependent anion channel 1 (GeneID 7416)
- VDAC2; voltage dependent anion channel 2 (GeneID 7417)
- VDAC3; voltage dependent anion channel 3 (GeneID 7419)
- SLC25A4; solute carrier family 25 member 4 (GeneID 291)
- SLC25A5; solute carrier family 25 member 5 (GeneID 292)
- SLC25A6; solute carrier family 25 member 6 (GeneID 293)
- SLC25A31; solute carrier family 25 member 31 (GeneID 83447)
- CYCS; cytochrome c, somatic (GeneID 54205)
- APAF1; apoptotic peptidase activating factor 1 (GeneID 317)
- CASP9; caspase 9 (GeneID 842)
- CASP3; caspase 3 (GeneID 836)
- CASP7; caspase 7 (GeneID 840)

This network is Mutation-caused aberrant Htt to mGluR5-Ca2+ -apoptotic pathway.
KEGG network element N00985, Homo sapiens
Type: Variant

Network maps
- Huntington disease (nt06461)
- Pathways of neurodegeneration (nt06466)

Pathways
- Huntington disease (hsa05016)

Diseases
- Huntington disease (H00059)

References
- Bezprozvanny I and Hayden MR. Deranged neuronal calcium signaling and Huntington disease. Biochem Biophys Res Commun 322:1310-7 (2004) doi:10.1016/j.bbrc.2004.08.035
- Tang TS et al. Disturbed Ca2+ signaling and apoptosis of medium spiny neurons in Huntington's disease. Proc Natl Acad Sci U S A 102:2602-7 (2005) doi:10.1073/pnas.0409402102
- Mackay JP et al. Cause or compensation?-Altered neuronal Ca(2+) handling in Huntington's disease. CNS Neurosci Ther 24:301-310 (2018) doi:10.1111/cns.12817
- Ureshino RP et al. The Interplay between Ca(2+) Signaling Pathways and Neurodegeneration. Int J Mol Sci 20:E6004 (2019) doi:10.3390/ijms20236004
